small nucleolar RNA MRP
KEGG ortholog K26477
Symbol: NME1

Pathways
- Ribosome biogenesis in eukaryotes (map03008)

Genes in model organisms
- Saccharomyces cerevisiae (budding yeast): NME1
